methyl 2-(1-(cyclohexylmethyl)-1H-indole-3-carboxamido)-3,3-dimethylbutanoate
Homo sapiens, Comparative Toxicogenomics Database, MeSH C000610109

Methyl 2-(1-(cyclohexylmethyl)-1H-indole-3-carboxamido)-3,3-dimethylbutanoate results in increased activity of protein:
- CNR1, CNR2 (PMID 27421060)

Interactions in context:
- methyl 2-(1-(cyclohexylmethyl)-1H-indole-3-carboxamido)-3,3-dimethylbutanoate binds to and results in increased activity of CNR1 protein (PMID 29963207)
- Pertussis Toxin inhibits the reaction [methyl 2-(1-(cyclohexylmethyl)-1H-indole-3-carboxamido)-3,3-dimethylbutanoate results in increased activity of CNR1 protein] (PMID 27421060)
- methyl 2-(1-(cyclohexylmethyl)-1H-indole-3-carboxamido)-3,3-dimethylbutanoate binds to and results in increased activity of CNR2 protein (PMID 29963207)
- Pertussis Toxin inhibits the reaction [methyl 2-(1-(cyclohexylmethyl)-1H-indole-3-carboxamido)-3,3-dimethylbutanoate results in increased activity of CNR2 protein] (PMID 27421060)

Effects on cell and tissue processes:
- [methyl 2-(1-(cyclohexylmethyl)-1H-indole-3-carboxamido)-3,3-dimethylbutanoate results in increased activity of CNR1 protein] which results in increased membrane hyperpolarization, in Neurons, Cell Line, Tumor (PMID 27421060)
- [methyl 2-(1-(cyclohexylmethyl)-1H-indole-3-carboxamido)-3,3-dimethylbutanoate results in increased activity of CNR2 protein] which results in increased membrane hyperpolarization, in Neurons, Cell Line, Tumor (PMID 27421060)
- Pertussis Toxin inhibits the reaction [[methyl 2-(1-(cyclohexylmethyl)-1H-indole-3-carboxamido)-3,3-dimethylbutanoate results in increased activity of CNR1 protein] which results in increased membrane hyperpolarization], in Neurons, Cell Line, Tumor (PMID 27421060)
- Pertussis Toxin inhibits the reaction [[methyl 2-(1-(cyclohexylmethyl)-1H-indole-3-carboxamido)-3,3-dimethylbutanoate results in increased activity of CNR2 protein] which results in increased membrane hyperpolarization], in Neurons, Cell Line, Tumor (PMID 27421060)
